Pathway figure: The tetrapyrrole pathway in plants showing intermediates and genes analyzed in this study
Paper: Tetrapyrrole profiling in Arabidopsis seedlings reveals that retrograde plastid nuclear signaling is not due to Mg-protoporphyrin IX accumulation. Michael Moulin, et al. Proc Natl Acad Sci U S A. 2008 Sep 30;105(39):15178-15183. PMC2567511, F1
Text mining of the figure suggests these Homo sapiens genes: GTS, ALAD, UROS, UROD, CPO, POR

Caption: The tetrapyrrole pathway in plants showing intermediates and genes analyzed in this study. Intermediates: Glu, glutamate; ALA, 5-aminolevulinic acid; Proto IX, protoporphyrin IX; Mg-proto, Mg-protoporphyrin; Mg-proto ME, Mg-protoporphyrin monomethyl ester; DV Pchlide, divinyl protochlorophyllide; MV Chlide, monovinyl chlorophyllide. Table S1 lists the enzymes that correspond to the gene names.
